MNXR131918: N-acetylgalactosamine 4-sulfate 6-O-sulfotransferase

Reaction: adenosine 3',5'-bisphosphate + Dermatan 4,6-O-disulfate = 3'-phosphoadenylyl sulfate + Dermatan sulfate
Not balanced or not checked.
Compounds:
- adenosine 3',5'-bisphosphate (MNXM1103458; chebi:58343), C10H11N5O10P2, charge -4, SMILES NC1=NC=NC2=C1N=CN2[C@@H]1O[C@H](COP(=O)([O-])[O-])[C@@H](OP(=O)([O-])[O-])[C@H]1O
- Dermatan 4,6-O-disulfate (MNXM167628; sabiorkM:28657)
- 3'-phosphoadenylyl sulfate (MNXM1104555; chebi:58339), C10H11N5O13P2S, charge -4, SMILES NC1=NC=NC2=C1N=CN2[C@@H]1O[C@H](COP(=O)([O-])OS(=O)(=O)[O-])[C@@H](OP(=O)([O-])[O-])[C@H]1O
- Dermatan sulfate (MNXM737215; sabiorkM:5087), C28H42N2O31S3*2, charge 0, SMILES [*]OC1C(C(=O)O)OC(OC2C(NC(C)=O)C(OC3C(C(=O)O)OC(OC4C(O)C(COS(=O)(=O)O)OC([*])C4NC(C)=O)C(O)C3O)OC(CO)C2OS(=O)(=O)O)C(OS(=O)(=O)O)C1O
EC numbers: 2.8.2.33 (N-acetylgalactosamine 4-sulfate 6-O-sulfotransferase)

The same reaction in each source database:
- SABIO-RK 13291: 3'-Phosphoadenylyl sulfate + Dermatan sulfate = Adenosine 3',5'-bisphosphate + Dermatan 4,6-O-disulfate
